ZNF962P (Homo sapiens): relations recorded in Comparative Toxicogenomics Database

ZNF962P is affected by potassium chromate [PMID 22714537].